TMSB4Y (Homo sapiens): relations recorded in Comparative Toxicogenomics Database

TMSB4Y is affected by all-trans-retinoic acid [PMID 15498508, 33167477]; arsenite(3-) [PMID 23974009]; benzo[a]pyrene [PMID 17879257, 27901495]; cadmium atom [PMID 35301059]; copper(II) sulfate [PMID 19549813]; ozone [PMID 35430440]; silicon dioxide [PMID 23806026]; tamibarotene [PMID 15498508]; urethane [PMID 28818685]; valproic acid [PMID 29154799].